glycolysis IV

Organisms with evidence: Escherichia coli O157:H7, Homo sapiens, Thermotoga maritima, Mycoplasmoides pneumoniae M129, Escherichia coli str. K-12 substr. MG1655, Saccharomyces cerevisiae, Lactococcus lactis, Methanocaldococcus jannaschii, Spinacia oleracea, Pyrococcus furiosus, Enterococcus faecalis, Synechocystis sp. PCC 6803, Lactobacillus delbrueckii subsp. bulgaricus, Methanothermobacter thermautotrophicus str. Delta H, Pyrococcus woesei, Arabidopsis thaliana, Pinus sylvestris, Streptococcus mutans, Solanum tuberosum, Ogataea angusta, Heyndrickxia coagulans, [Candida] boidinii, Triticum aestivum, Zea mays, Synechococcus elongatus PCC 7942 = FACHB-805, Hevea brasiliensis, Lactiplantibacillus plantarum, Methylorubrum extorquens AM1, Thermoproteus tenax, Streptococcus sanguinis
Source: MetaCyc

Reactions in order:
1. ATP + β-D-fructofuranose 6-phosphate => H+ + ADP + β-D-fructose 1,6-bisphosphate (EC 2.7.1.11; 6PFRUCTPHOS-RXN)
   enzyme: 6-phosphofructose kinase [Escherichia coli], encoded by pfkA (Z5460)
   enzyme: 6-phosphofructokinase, gene not recorded (protein cytosolic 6-phosphofructokinase); inhibited by ATP
   enzyme: 6-phosphofructokinase [Homo sapiens], encoded by PFKP (Q01813), PFKM (P08237), PFKL (P17858); located in cytosol
   enzyme: 6-phosphofructokinase, gene not recorded (protein 6-phosphofructokinase subunit); activated by citrate (allosteric), β-D-fructofuranose 6-phosphate (allosteric); inhibited by 3-phospho-D-glycerate, phosphoenolpyruvate, 2-phospho-D-glycerate, ATP, ADP (competitive), sodium sulfate, ADP (uncompetitive)
   enzyme: phosphofructokinase [Thermotoga maritima], encoded by pfkA (TM_0209)
   enzyme: 6-phosphofructokinase, gene not recorded (protein plastidic 6-phosphofructokinase); activated by phosphate; inhibited by 2-phospho-D-glycerate, 2-phosphoglycolate, phosphoenolpyruvate, 3-phospho-D-glyceroyl phosphate, ADP
   enzyme: 6-phosphofructokinase [Mycoplasma pneumoniae], encoded by pfkA (MPN_302)
   enzyme: 6-phosphofructokinase [Escherichia coli], encoded by pfkA (b3916); cofactors: Mg2+; activated by GDP (allosteric), β-D-fructofuranose 6-phosphate, ADP (allosteric); inhibited by phosphoenolpyruvate (allosteric); located in cytosol
   enzyme: 6-phosphofructokinase, gene not recorded (protein cytosolic 6-phosphofructokinase); inhibited by 3-phospho-D-glyceroyl phosphate, 2-phosphoglycolate, ADP, phosphoenolpyruvate
   enzyme: phosphofructokinase [Saccharomyces cerevisiae], encoded by PFK1 (YGR240C) + PFK2 (YMR205C); located in cytosol, mitochondrial outer membrane, mitochondrion, cytoplasm
   enzyme: 6-phosphofructokinase [Escherichia coli], encoded by pfkB (b1723); cofactors: Mg2+; activated by PTSH-MONOMER (allosteric); inhibited by β-D-fructose 1,6-bisphosphate (competitive), phosphate, ATP (allosteric), K+; located in cytosol
   enzyme: 6-phosphofructokinase, gene not recorded (protein chloroplastic 6-phosphofructokinase); inhibited by ATP, 2-phosphoglycolate, 3-phospho-D-glycerate, 2-phospho-D-glycerate, phosphoenolpyruvate
   enzyme: 6-phosphofructokinase [Lactococcus lactis], encoded by pfkA (P0DOB6)
2. β-D-fructofuranose 6-phosphate + diphosphate <=> H+ + phosphate + β-D-fructose 1,6-bisphosphate (EC 2.7.1.90; 2.7.1.90-RXN)
   enzyme: diphosphate:fructose-6-phosphate 1-phosphotransferase, gene not recorded (protein 6-phosphofructokinase α subunit + 6-phosphofructokinase β subunit); activated by β-D-fructose 2,6-bisphosphate (allosteric); inhibited by phosphate, phosphoenolpyruvate
   enzyme: diphosphate—fructose-6-phosphate 1-phosphotransferase, gene not recorded (protein 6-phosphofructokinase α subunit + 6-phosphofructokinase β subunit); activated by β-D-fructose 2,6-bisphosphate
   enzyme: diphosphate:fructose-6-phosphate 1-phosphotransferase, gene not recorded (protein pyrophosphate-dependent phosphofructokinase subunit); cofactors: Mg2+
3. β-D-fructose 1,6-bisphosphate <=> glycerone phosphate + D-glyceraldehyde 3-phosphate (EC 4.1.2.13; F16ALDOLASE-RXN)
   enzyme: fructose-1,6-bisphosphate aldolase, gene not recorded (protein cytosolic fructose-bisphosphate aldolase)
   enzyme: D-fructose-1,6-bisphosphate D-glyceraldehyde-3-phosphate-lyase (glycerone-phosphate-forming) [Methanocaldococcus jannaschii], encoded by MJ1585
   enzyme: fructose-1,6-bisphosphate aldolase, gene not recorded (protein fructose-1,6-bisphosphate aldolase subunit); inhibited by D-ribose 5-phosphate (competitive), AMP (competitive), ADP (competitive), ATP
   enzyme: fructose bisphosphate aldolase, gene not recorded (protein fructose bisphosphate aldolase subunit); inhibited by EDTA
   enzyme: fructose-bisphosphate aldolase [Homo sapiens], encoded by ALDOC (P09972), ALDOA (P04075)
   enzyme: fructose-1,6-bisphosphate aldolase [Spinacia oleracea], encoded by FBA2 (P16096); located in chloroplast
   enzyme: fructose-1,6-bisphosphate aldolase, gene not recorded; activated by D-ribose 5-phosphate; inhibited by L-dehydro-ascorbate, phosphoenolpyruvate, D-gluconate 6-phosphate
   enzyme: fructose-bisphosphate aldolase, gene not recorded
   enzyme: fructose bisphosphate aldolase [Escherichia coli], encoded by fbaA (b2925); cofactors: Zn2+; activated by ammonium, K+; inhibited by Ni2+, EDTA; located in cell wall (sensu Gram-negative Bacteria), inner membrane (sensu Gram-negative Bacteria), cytosol
   enzyme: fructose-1,6-bisphosphate aldolase [Methanocaldococcus jannaschii], encoded by aroA' (MJ0400)
   enzyme: fructose-bisphosphate aldolase, gene not recorded; cofactors: Zn2+
   enzyme: fructose-1,6-bisphosphate aldolase [Spinacia oleracea], encoded by FBA1 (P29356); located in cytosol
   enzyme: fructose-bisphosphate aldolase [Escherichia coli], encoded by fbaB (b2097); activated by citrate; inhibited by borohydride (irreversible); located in cytosol
   enzyme: fructose-1,6-bisphosphate aldolase [Pyrococcus furiosus], encoded by fba (PF1956); activated by citrate
   enzyme: D-fructose 1,6-bisphosphate aldolase, gene not recorded (protein fructose-1,6-biphosphate aldolase); inhibited by glycerone phosphate (competitive)
   enzyme: fructose-bisphosphate aldolase [Mycoplasma pneumoniae], encoded by fba (MPN_025)
   enzyme: fructose-bisphosphate aldolase [Homo sapiens], encoded by ALDOB (P05062); located in cytoplasm
   enzyme: fructose-bisphosphate aldolase [Enterococcus faecalis], encoded by fba
   enzyme: fructose-bisphosphate aldolase [Synechocystis sp. PCC 6803], encoded by fbaA (sll0018), fbaB (slr0943)
   follows step 1
4. glycerone phosphate <=> D-glyceraldehyde 3-phosphate (EC 5.3.1.1; TRIOSEPISOMERIZATION-RXN)
   enzyme: triosephosphate isomerase [Lactococcus lactis], encoded by tpiA (LL1134)
   enzyme: D-glyceraldehyde-3-phosphate aldose-ketose-isomerase [Methanocaldococcus jannaschii], encoded by tpiA (MJ1528)
   enzyme: triosephosphate isomerase [Lactobacillus delbrueckii], encoded by tpiA (O32757)
   enzyme: triose phosphate isomerase, gene not recorded (protein cytosolic triose phosphate isomerase); inhibited by β-D-fructose 1,6-bisphosphate, 2-phosphoglycolate, succinate, ATP, citrate, 2-phospho-D-glycerate (competitive), 2,3-diphospho-D-glycerate (competitive), β-D-glucose 6-phosphate, β-D-fructofuranose 6-phosphate, 3-phospho-D-glycerate (competitive), α-D-glucopyranose 1-phosphate, phosphoenolpyruvate (competitive), chloroacetol-phosphate (irreversible)
   enzyme: triosephosphate isomerase [Methanothermobacter thermautotrophicus], encoded by tpiA (MTH_1041)
   enzyme: triosephosphate isomerase [Thermotoga maritima], encoded by pgk (TM_0689); located in cytosol
   enzyme: triosephosphate isomerase [Synechocystis sp. PCC 6803], encoded by tpiA (Q95554)
   enzyme: triosephosphate isomerase [Homo sapiens], encoded by TPI1 (P60174)
   enzyme: triose phosphate isomerase [Pyrococcus woesei], encoded by tpiA (P62003)
   enzyme: triosephosphate isomerase [Mycoplasma pneumoniae], encoded by tpiA (MPN_629)
   enzyme: triosephosphate isomerase, gene not recorded (protein cytosolic triosephosphate isomerase); inhibited by iodoacetate, arsenate (competitive), 2-phosphoglycolate (competitive), copper sulfate, p-hydroxymercuribenzoate
   enzyme: triose-phosphate isomerase [Arabidopsis thaliana], encoded by CTIMC (At3g55440); inhibited by glutathione disulfide
   enzyme: triosephosphate isomerase, gene not recorded (protein plastidic triosephosphate isomerase); inhibited by p-hydroxymercuribenzoate, copper sulfate, iodoacetate, arsenate (competitive), 2-phospho-D-glycerate (competitive)
   enzyme: triose-phosphate isomerase [Escherichia coli], encoded by tpiA (b3919); inhibited by 2-phosphoglycolate (competitive); located in cytosol
5. D-glyceraldehyde 3-phosphate + phosphate + NAD+ <=> H+ + 3-phospho-D-glyceroyl phosphate + NADH (EC 1.2.1.12; GAPOXNPHOSPHN-RXN)
   enzyme: glyceraldehyde-3-phosphate dehydrogenase [Thermotoga maritima], encoded by gap (TM_0688); inhibited by L-glyceraldehyde 3-phosphate (allosteric), arsenate (allosteric), D-glyceraldehyde 3-phosphate (allosteric); located in cytosol
   enzyme: NAD-dependent glyceraldehyde-3-phosphate dehydrogenase [Pinus sylvestris], encoded by GapCp1 (O65876); located in chloroplast
   enzyme: glyceraldehyde-3-phosphate dehydrogenase [Mycoplasma pneumoniae], encoded by gapA (MPN_430); located in cytosol
   enzyme: glyceraldehyde 3-phosphate dehydrogenase [Arabidopsis thaliana], encoded by GapA-1 (At3g26650)
   enzyme: NAD+-dependent glyceraldehyde-3-phosphate dehydrogenase [Streptococcus mutans], encoded by gapC (Q8DVV3); inhibited by NADH (competitive), β-D-fructose 1,6-bisphosphate (competitive), cyclic-AMP (competitive), AMP (competitive), ADP (competitive), ATP (competitive), phosphoenolpyruvate (noncompetitive)
   enzyme: glyceraldehyde 3-phosphate dehydrogenase [Solanum tuberosum], encoded by GAPC (Q8LK04)
   enzyme: glyceraldehyde-3-phosphate dehydrogenase, gene not recorded (protein GAP)
   enzyme: glyceraldehyde-3-phosphate dehydrogenase [Lactobacillus delbrueckii], encoded by gap (O32755)
   enzyme: glyceraldehyde-3-phosphate dehydrogenase [Escherichia coli], encoded by gapA (b1779); activated by arsenate; inhibited by iodoacetate; located in cytosol
   enzyme: glyceraldehyde 3-phosphate dehydrogenase, gene not recorded (protein glyceraldehyde 3-phosphate dehydrogenase subunit); inhibited by Cu2+, Hg2+, p-chloromercuribenzoate, iodoacetamide
   enzyme: glyceraldehyde-3-phosphate dehydrogenase [Ogataea angusta], encoded by GPD (HPODL_04957)
   enzyme: glyceraldehyde-3-phosphate dehydrogenase [Homo sapiens], encoded by GAPDHS (HSD-35)
   enzyme: NAD-dependent glyceraldehyde-3-phosphate dehydrogenase, gene not recorded; inhibited by NADH (competitive), 2,3-diphospho-D-glycerate (competitive)
   enzyme: glyceraldehyde-3-phosphate dehydrogenase [Homo sapiens], encoded by GAPDH (CDABP0047); located in cytoplasm
   enzyme: glyceraldehyde-3-phosphate dehydrogenase [Bacillus coagulans], encoded by gap
   follows step 3
6. 3-phospho-D-glyceroyl phosphate + ADP <=> 3-phospho-D-glycerate + ATP (EC 2.7.2.3; PHOSGLYPHOS-RXN)
   enzyme: phosphoglycerate kinase [Homo sapiens], encoded by PGK2 (P07205); located in cytosol
   enzyme: phosphoglycerate kinase [Escherichia coli], encoded by pgk (b2926); cofactors: Mg2+; located in cytosol
   enzyme: phosphoglycerate kinase [Candida boidinii], encoded by PGK (Q5KTR2)
   enzyme: phosphoglycerate kinase [Thermotoga maritima], encoded by pgk (TM_0689); located in cytosol
   enzyme: 3-phosphoglycerate kinase, gene not recorded (protein cytosolic 3-phosphoglycerate kinase); inhibited by ATP
   enzyme: phosphoglycerate kinase [Mycoplasma pneumoniae], encoded by pgk (MPN_429); located in cytosol
   enzyme: phosphoglycerate kinase [Homo sapiens], encoded by PGK1 (MIG10)
   enzyme: 3-phosphoglycerate kinase [Spinacia oleracea], encoded by PGK1 (P29409); inhibited by ATP; located in chloroplast
   enzyme: phosphoglycerate kinase [Lactobacillus delbrueckii], encoded by pgk (O32756)
   enzyme: phosphoglycerate kinase [Synechocystis sp. PCC 6803], encoded by pgk; located in cytosol
7. D-glyceraldehyde 3-phosphate + NADP+ + H2O => 2 H+ + 3-phospho-D-glycerate + NADPH (EC 1.2.1.9; 1.2.1.9-RXN)
   enzyme: glyceraldehyde 3-phosphate dehydrogenase [Arabidopsis thaliana], encoded by NP-GAPDH (At2g24270)
   enzyme: NADP-dependent glyceraldehyde-3-phosphate dehydrogenase [Streptococcus mutans], encoded by gapN (SMU_676); activated by ammonium (allosteric), Na+ (allosteric), K+ (allosteric); inhibited by 3-phosphooxypyruvate, D-erythrose 4-phosphate, D-sedoheptulose 7-phosphate
   enzyme: glyceraldehyde-3-phosphate dehydrogenase [Triticum aestivum], encoded by GAPN; located in cytosol
   follows step 4
8. 3-phospho-D-glycerate <=> 2-phospho-D-glycerate (EC 5.4.2.12; 3PGAREARR-RXN)
   enzyme: 2,3-bisphosphoglycerate-independent phosphoglycerate mutase [Escherichia coli], encoded by gpmM (b3612); cofactors: Mn2+; located in cytosol
   enzyme: 2,3-bisphosphoglycerate-independent phosphoglycerate mutase [Mycoplasma pneumoniae], encoded by pgmI (MPN_628)
   enzyme: phosphoglycerate mutase [Methanothermobacter thermautotrophicus], encoded by apgM1 (MTH_1591), apgM2 (MTH_418)
   enzyme: 2,3-bisphosphoglycerate-independent phosphoglycerate mutase [Methanocaldococcus jannaschii], encoded by apgM1 (MJ1612); activated by Mg2+ (allosteric)
   enzyme: 2,3-bisphosphoglycerate-dependent phosphoglycerate mutase [Zea mays], encoded by PGAM-i (P30792); located in cytosol
   enzyme: phosphoglycerate mutase [Synechococcus elongatus], encoded by pgam1 (Q31R02)
   enzyme: 2,3-bisphosphoglycerate-independent phosphoglycerate mutase [Pyrococcus furiosus], encoded by pgm
   follows step 6
9. 2-phospho-D-glycerate <=> phosphoenolpyruvate + H2O (EC 4.2.1.11; 2PGADEHYDRAT-RXN)
   enzyme: phosphoglycerate enolase [Homo sapiens], encoded by ENO2 (P09104), ENO3 (P13929), ENO1 (P06733); located in cytosol
   enzyme: enolase [Pyrococcus furiosus], encoded by eno (PF0215); cofactors: Mn2+, Mg2+; inhibited by citrate (competitive), D-threo-isocitrate
   enzyme: enolase [Saccharomyces cerevisiae], encoded by ENO2 (YHR174W)
   enzyme: enolase, gene not recorded (protein cytosolic enolase); activated by Mg2+; inhibited by diphosphate (competitive), Ni2+ (competitive), 2-phosphoglycolate (competitive), fluoride, Ca2+ (noncompetitive)
   enzyme: enolase, gene not recorded (protein Eno); cofactors: Mg2+; inhibited by phosphate (competitive), fluoride (competitive)
   enzyme: enolase [Hevea brasiliensis], encoded by ENO1 (Q9LEJ0)
   enzyme: enolase [Synechococcus elongatus], encoded by eno (Synpcc7942_0639)
   enzyme: enolase, gene not recorded
   enzyme: phosphopyruvate hydratase [Methanothermobacter thermautotrophicus], encoded by eno (MTH_43)
   enzyme: enolase [Escherichia coli], encoded by eno (b2779); cofactors: Mg2+; inhibited by fluoride; located in cytosol, extracellular space, cytoskeleton
   enzyme: enolase [Streptococcus mutans], encoded by eno (SMU_1247); activated by Mg2+ (allosteric); inhibited by fluoride (competitive), fluoride (noncompetitive), acidulated phosphate fluoride (competitive)
   enzyme: enolase [Mycoplasma pneumoniae], encoded by eno (MPN_606)
   enzyme: enolase [Lactobacillus plantarum], encoded by eno (Q5NJY7)
   enzyme: enolase [Arabidopsis thaliana], encoded by LOC2 (At2g36530); located in cytoplasm
   enzyme: enolase, gene not recorded (protein plastidic enolase); activated by Mg2+; inhibited by Ca2+ (competitive), 2-phosphoglycolate (competitive), diphosphate (competitive), fluoride, Ni2+ (competitive)
   enzyme: enolase [Thermotoga maritima], encoded by eno; located in cytosol
   enzyme: enolase [Methylobacterium extorquens], encoded by eno
10. H+ + phosphoenolpyruvate + ADP => pyruvate + ATP (EC 2.7.1.40; PEPDEPHOS-RXN)
   enzyme: pyruvate kinase, gene not recorded (protein pyruvate kinase α subunit + pyruvate kinase β subunit); cofactors: K+, Mg2+; activated by D-gluconate 6-phosphate (allosteric); inhibited by oxalate, 2-oxoglutarate, citrate
   enzyme: pyruvate kinase, gene not recorded (protein pyruvate kinase subunit); activated by Co2+ (allosteric), Mn2+ (allosteric), Mg2+ (allosteric), phosphoenolpyruvate (allosteric)
   enzyme: pyruvate kinase, gene not recorded (protein pyruvate kinase subunit); cofactors: K+, Mg2+; inhibited by β-D-fructose 1,6-bisphosphate, L-glutamate (allosteric), ATP (allosteric)
   enzyme: pyruvate kinase [Escherichia coli], encoded by pykF (b1676); cofactors: K+, Mg2+; activated by Ca2+, β-D-fructose 1,6-bisphosphate (allosteric), PTSH-MONOMER (allosteric); inhibited by ATP, Ca2+, GTP, succinyl-CoA; located in cytosol
   enzyme: pyruvate kinase [Synechococcus elongatus], encoded by pyk (Q31S39)
   enzyme: pyruvate kinase, gene not recorded (protein pyruvate kinase subunit); activated by Mg2+ (allosteric), Mn2+ (allosteric), β-D-fructose 1,6-bisphosphate (allosteric), ammonium (allosteric), K+ (allosteric); inhibited by phosphate (allosteric)
   enzyme: pyruvate kinase [Lactococcus lactis], encoded by pyk (LL1332); cofactors: Mg2+; activated by β-D-fructose 1,6-bisphosphate (allosteric)
   enzyme: pyruvate kinase [Homo sapiens], encoded by PKLR (P30613)
   enzyme: pyruvate kinase, gene not recorded; cofactors: K+, Mg2+; activated by L-aspartate (allosteric); inhibited by L-glutamate (allosteric), rutin, oxalate, quercetin
   enzyme: pyruvate kinase [Escherichia coli], encoded by pykA (b1854); cofactors: K+, Mg2+; activated by D-ribose 5-phosphate, AMP (allosteric), D-glucose 6-phosphate; inhibited by phosphate (noncompetitive); located in cytosol
   enzyme: pyruvate kinase [Thermotoga maritima], encoded by pyk (TM_0208)
   enzyme: pyruvate kinase, gene not recorded (protein pyruvate kinase subunit); cofactors: K+, Mg2+; activated by L-aspartate, CMP (allosteric), GMP, AMP, phosphate, L-tryptophan, GDP, 3-phospho-D-glycerate, UDP (allosteric); inhibited by oxalate (competitive), ATP (competitive), fumarate, ATP (noncompetitive), oxalate (noncompetitive), Ni2+, Ca2+, citrate
   enzyme: pyruvate kinase [Homo sapiens], encoded by PKM2 (P14618); located in cytosol
   enzyme: pyruvate kinase, gene not recorded
   enzyme: pyruvate kinase, gene not recorded; cofactors: Mn2+, Mg2+; activated by glucose-1,6-bisphosphate, β-D-fructose 1,6-bisphosphate, cyclic-AMP; inhibited by ADP, ATP, L-alanine (allosteric), Ca2+
   enzyme: pyruvate kinase [Thermoproteus tenax], encoded by pyk
   enzyme: pyruvate kinase [Pyrococcus furiosus], encoded by PF1188
   enzyme: pyruvate kinase [Streptococcus sanguinis], encoded by pykF

Genes (54): pfkA, PFKP, PFKM, PFK1, PFK2, pfkB, PFKL, MJ1585, ALDOC, FBA2, ALDOA, fbaA, aroA', FBA1, fbaB, fba, ALDOB, tpiA, pgk, TPI1, CTIMC, gap, GapCp1, gapA, GapA-1, gapC, GAPC, GPD, GAPDHS, GAPDH, PGK2, PGK, PGK1, NP-GAPDH, gapN, GAPN, gpmM, pgmI, apgM1, PGAM-i, apgM2, pgam1, pgm, ENO2, eno, ENO1, ENO3, LOC2, pykF, pyk, PKLR, pykA, PKM2, PF1188

Identifier: PWY-1042
Synonyms: glycolysis 4
Pathway class: Glycolysis
Part of: superpathway of cytosolic glycolysis (plants), pyruvate dehydrogenase and TCA cycle
Linked pathways: β-D-fructofuranose 6-phosphate -> sucrose degradation III (sucrose invertase)
Expected taxonomic range: Bacteria; Viridiplantae
Key reactions: OR
